MNXR123013: RXN-9827.c

Reaction: UV light (MNXM22409) + 7-dehydrocholesterol (MNXM730454) = previtamin D3 (MNXM727723)
Not balanced or not checked.

The same reaction in each source database:
- MetaCyc RXN-9827: 7-dehydrocholesterol + UV light => pre-vitamin D3
- ModelSEED rxn25868 (RXN-9827.c): Provitamin D3 + UV = Previtamin D(3)
